TTK-type BTB protein
KEGG ortholog K27896

Functional classification
  KEGG Orthology (KO) > Brite Hierarchies > Protein families: genetic information processing > Transcription factors
  Transcription factors > Eukaryotic type > Zinc finger > Cys2His2 BTB-ZF factors

Genes in model organisms
  Drosophila melanogaster (fruit fly): lola, CG12236, fru, psq, chinmo, Trl, CG34376, CG3726, BtbVII, ab, mamo, lolal, CG6118, CG6765, rib, bab1, bab2

References
  Faucheux M et al. batman Interacts with polycomb and trithorax group genes and encodes a BTB/POZ protein that is included in a complex containing GAGA factor. Mol Cell Biol 23:1181-95 (2003) PMID:12556479
  Bonchuk AN et al. The Arthropoda-specific Tramtrack group BTB protein domains use previously unknown interface to form hexamers. Elife 13:96832 (2024) PMID:39221775
  Spokony RF and Restifo LL. Anciently duplicated Broad Complex exons have distinct temporal functions during tissue morphogenesis. Dev Genes Evol 217:499-513 (2007) PMID:17530286
